Pathway figure: The Contribution of Lysosomotropism to Autophagy Perturbation
Paper: The Contribution of Lysosomotropism to Autophagy Perturbation. Roshan Ashoor, et al. PLoS One. 2013;8(11):e82481. PMC3838419, F5
Possible Homo sapiens genes, matched automatically to the figure's text: DNAH8, SQSTM1, BPIFA4P, CTSA, CTSB, CTSC, CTSD, CTSE, CTSF, CTSG, CTSH, CTSK, CTSL, CTSO, CTSS, CTSV, CTSW, CTSZ, DECR1, MAP1LC3A, GTF2H1, KHDRBS1, NUP62, DCTN4

Caption: Basic lipophilic compounds (B) pass through cell membranes and enter lysosomes. The acidic environment within the lysosome causes the majority of the compounds to become protonated (BH) and trapped. Compound accumulation can induce lysosome membrane permeablization and cause cell death. Concurrently, lysosomal dysfunction can potentially occur from a decrease of lysosomal enzyme activity due to either pH changes or direct enzymatic interactions. As a result, the autophagy process could be hindered. An increase of SQSTM1/p62 resulting from autophagy inhibition could further modulate activity of the Nrf2 signaling pathway.
